# Flumiclorac pentyl
KEGG compound C10990
Also called: S-23031

## Properties
* Formula: C21H23ClFNO5
* Exact mass: 423.1249
* Mol weight: 423.8624

## Cross-references
* CAS: 87546-18-7
* PubChem: 13173
* ChEBI: 5104
* NIKKAJI: J660.020D
